Pathway: coenzyme A biosynthesis
Organism: Methylibium petroleiphilum (strain ATCC BAA-1232 / LMG 22953 / PM1)

Class: Cofactor biosynthesis

Sub-pathway: CoA from (R)-pantothenate
Step 1 of 5: Type III pantothenate kinase, gene coaX (Mpe_A3391), UniProt A2SLA5, EC 2.7.1.33
  (R)-pantothenate + ATP = (R)-4'-phosphopantothenate + ADP + H(+) [RHEA:16373]
  Cofactors: NH4(+), K(+)
  Location: Cytoplasm
  Function: Catalyzes the phosphorylation of pantothenate (Pan), the first step in CoA biosynthesis.
  Evidence for the pathway: by sequence model
